Pathway: chorismate biosynthesis
Organism: Rhodococcus opacus (strain B4)

Class: Metabolic intermediate biosynthesis

Sub-pathway: chorismate from D-erythrose 4-phosphate and phosphoenolpyruvate
Step 2 of 7: 3-dehydroquinate synthase, gene aroB (ROP_69230), UniProt C1B4I1, EC 4.2.3.4
  7-phospho-2-dehydro-3-deoxy-D-arabino-heptonate = 3-dehydroquinate + phosphate [RHEA:21968]
  Cofactors: Co(2+), Zn(2+), NAD(+)
  Location: Cytoplasm
  Function: Catalyzes the conversion of 3-deoxy-D-arabino-heptulosonate 7-phosphate (DAHP) to dehydroquinate (DHQ).
  Evidence for the pathway: by sequence model
Step 6 of 7: 3-phosphoshikimate 1-carboxyvinyltransferase, gene aroA (ROP_63990), UniProt C1B1F1, EC 2.5.1.19
  3-phosphoshikimate + phosphoenolpyruvate => 5-O-(1-carboxyvinyl)-3-phosphoshikimate + phosphate [RHEA:21256]
  Location: Cytoplasm
  Evidence for the pathway: by sequence model
Step 7 of 7: Chorismate synthase, gene aroC (ROP_69210), UniProt C1B4H9, EC 4.2.3.5
  5-O-(1-carboxyvinyl)-3-phosphoshikimate = chorismate + phosphate [RHEA:21020]
  Cofactors: FMNH2
  Function: Catalyzes the anti-1,4-elimination of the C-3 phosphate and the C-6 proR hydrogen from 5-enolpyruvylshikimate-3-phosphate (EPSP) to yield chorismate, which is the branch point compound that serves as the starting substrate for the three terminal pathways of aromatic amino acid biosynthesis. This reaction introduces a second double bond into the aromatic ring system.
  Evidence for the pathway: by sequence model
